4-bromotetramisole
Homo sapiens, Comparative Toxicogenomics Database, MeSH C006226

Effects on cell and tissue processes:
- 4-bromotetramisole inhibits the reaction [Glyburide results in increased apoptotic process], in Hep G2 Cells (PMID 10441486)
- 4-bromotetramisole inhibits the reaction [Glyburide results in increased calcium-mediated signaling], in Hep G2 Cells (PMID 10441486)
